XMP biosynthesis via salvage pathway in Limosilactobacillus fermentum (strain NBRC 3956 / LMG 18251) (Lactobacillus fermentum)

Class: Purine metabolism

Sub-pathway: XMP from xanthine
Step 1 of 1: Xanthine phosphoribosyltransferase, gene xpt (LAF_1478), UniProt B2GDT2, EC 2.4.2.22
  XMP + diphosphate = xanthine + 5-phospho-alpha-D-ribose 1-diphosphate [RHEA:10800]
  Location: Cytoplasm
  Function: Converts the preformed base xanthine, a product of nucleic acid breakdown, to xanthosine 5'-monophosphate (XMP), so it can be reused for RNA or DNA synthesis.
  Evidence for the pathway: by sequence model
